SBML model, repository Nathaniel-Wolff/qspio-mkras-vax: Immune Oncology Model (part 3 of 7)

114. Reaction_114: aPD1 [V_C] => (nothing)
   rate = mw83c83e9d_bec7_4fc1_af2b_186bf4f6392a * mw49dd7dd4_152b_41c4_a320_bdd9448d4dde
   Drug clearance from central compartment
115. Reaction_115: aPDL1 [V_C] <=> aPDL1 [V_P]
   rate = mw83787159_2037_46a4_bfa1_f1fa70aa15fc * (mw784ef949_81f7_4bf6_88f2_94bf6e7f0a7a / mwaff88e23_51df_4d41_a923_dfae25a503e5 - mw7de55540_d35f_457e_b576_9d17eb3afabf / mw8b1b0179_8c9d_44af_8bc7_b44dc8df1fec)
   aPDL1 diffusive transport to peripheral compartment
116. Reaction_116: aPDL1 [V_C] <=> aPDL1 [V_T]
   rate = mw65817111_0bac_4625_a1cd_ba4b16866d3c * (mw784ef949_81f7_4bf6_88f2_94bf6e7f0a7a / mwaff88e23_51df_4d41_a923_dfae25a503e5 - mw61f5605b_2662_4cef_9933_cda3f7e0e2ec / mwb614b1ff_9fa9_4653_9f06_0fe15cb0e20f)
   aPDL1 diffusive transport to tumor compartment
117. Reaction_117: aPDL1 [V_C] <=> aPDL1 [V_LN]
   rate = mw41c6de55_0e5c_49ca_b777_7e4883ec7a0b * (mw784ef949_81f7_4bf6_88f2_94bf6e7f0a7a / mwaff88e23_51df_4d41_a923_dfae25a503e5 - mw196c1966_9382_483e_bae5_53bba40d55af / mwe608a6ed_dfdc_4999_b7df_64ba9ba47057)
   aPDL1 diffusive transport to lymph node compartment
118. Reaction_118: aPDL1 [V_T] => aPDL1 [V_LN]
   rate = mwc152740c_25c1_4062_be94_18e070d98808 * mw17b20b77_5482_4e77_94bb_38244168aa38 * mw61f5605b_2662_4cef_9933_cda3f7e0e2ec / mwb614b1ff_9fa9_4653_9f06_0fe15cb0e20f
   aPDL1 convective transport from tumor to lymph node
119. Reaction_119: aPDL1 [V_LN] => aPDL1 [V_C]
   rate = mwc152740c_25c1_4062_be94_18e070d98808 * mw17b20b77_5482_4e77_94bb_38244168aa38 * mw196c1966_9382_483e_bae5_53bba40d55af / mwe608a6ed_dfdc_4999_b7df_64ba9ba47057
   aPDL1 convective transport from lymph node to central
120. Reaction_120: aPDL1 [V_C] => (nothing)
   rate = mw15b0d6f3_42dc_4069_982f_899c484a0edc * mw784ef949_81f7_4bf6_88f2_94bf6e7f0a7a
   Drug clearance from central compartment
121. Reaction_121: aPDL1 [V_C] => (nothing)
   rate = mwc092cb8b_9756_4ca9_a7e9_d15f3bcd1c45 * mw784ef949_81f7_4bf6_88f2_94bf6e7f0a7a / (mw784ef949_81f7_4bf6_88f2_94bf6e7f0a7a + mw5c20cfbb_ce22_4323_8ba4_9ba315733b7e)
   Nonlinear clearance of aPDL1 from central compartment
122. Reaction_122: aCTLA4 [V_C] <=> aCTLA4 [V_P]
   rate = mwbe2ee996_752e_406d_90c1_26d00b3b6bcc * (mwe1833624_1734_4906_a61b_70181292cc86 / mw6e7988a3_0615_4494_8251_92eec5a8973e - mw40db5282_ce97_4e03_ac6c_e9ad5b9fab15 / mw96a08336_c8ad_4069_9348_acb90c8f72d0)
   aCTLA4 diffusive transport to peripheral compartment
123. Reaction_123: aCTLA4 [V_C] <=> aCTLA4 [V_T]
   rate = mw5bc9e04f_d8f3_43ac_af8a_b8b2ac42c86c * (mwe1833624_1734_4906_a61b_70181292cc86 / mw6e7988a3_0615_4494_8251_92eec5a8973e - mw19f68b88_ab40_4641_89a1_d4a308adc860 / mw64e6b1c7_517e_4f28_afdc_809eaf687354)
   aCTLA4 diffusive transport to tumor compartment
124. Reaction_124: aCTLA4 [V_C] <=> aCTLA4 [V_LN]
   rate = mw24097479_e124_4a9e_8462_557217573537 * (mwe1833624_1734_4906_a61b_70181292cc86 / mw6e7988a3_0615_4494_8251_92eec5a8973e - mw07eece53_285f_4180_9638_fde540346899 / mw9bbc6283_0402_4a15_8550_c8df16958e57)
   aCTLA4 diffusive transport to lymph node compartment
125. Reaction_125: aCTLA4 [V_T] => aCTLA4 [V_LN]
   rate = mw646eadb4_1a83_49f4_89ab_fc9f82be5b6c * mw17b20b77_5482_4e77_94bb_38244168aa38 * mw19f68b88_ab40_4641_89a1_d4a308adc860 / mw64e6b1c7_517e_4f28_afdc_809eaf687354
   aCTLA4 convective transport from tumor to lymph node
126. Reaction_126: aCTLA4 [V_LN] => aCTLA4 [V_C]
   rate = mw646eadb4_1a83_49f4_89ab_fc9f82be5b6c * mw17b20b77_5482_4e77_94bb_38244168aa38 * mw07eece53_285f_4180_9638_fde540346899 / mw9bbc6283_0402_4a15_8550_c8df16958e57
   aCTLA4 convective transport from lymph node to central
127. Reaction_127: aCTLA4 [V_C] => (nothing)
   rate = mw832f353c_fba1_4755_b278_c86e055c5e68 * mwe1833624_1734_4906_a61b_70181292cc86
   Drug clearance from central compartment
128. Reaction_128: aCD137 [V_C] <=> aCD137 [V_P]
   rate = mw126b90fa_0f7e_4715_b727_62a5726d19c4 * (mw04469227_62a5_4f47_bd23_5bd76181080f / mwd7b8695f_19aa_48b5_bf3e_82234d9d5df4 - mwed2d232f_a9b6_4b25_a753_eb334213ae8b / mwaae6014b_f3e6_4e20_a545_5c661f699706)
   aCD137 diffusive transport to peripheral compartment
129. Reaction_129: aCD137 [V_C] <=> aCD137 [V_T]
   rate = mwc994d890_95ad_4411_89fb_77a8920ceaac * (mw04469227_62a5_4f47_bd23_5bd76181080f / mwd7b8695f_19aa_48b5_bf3e_82234d9d5df4 - mwabb623e1_09fb_4fda_8c42_e2e75d9f3b6a / mwe89d0570_6d6e_49ee_9753_2fd8b6b9668b)
   aCD137 diffusive transport to tumor compartment
130. Reaction_130: aCD137 [V_C] <=> aCD137 [V_LN]
   rate = mwceb14e18_1c19_4cbf_90ac_4c9bcbf73e94 * (mw04469227_62a5_4f47_bd23_5bd76181080f / mwd7b8695f_19aa_48b5_bf3e_82234d9d5df4 - mw2be8abda_bc17_470b_8059_ae183380ba77 / mw84e6c406_ecff_4267_ad08_f49b31aece04)
   aCD137 diffusive transport to lymph node compartment
131. Reaction_131: aCD137 [V_T] => aCD137 [V_LN]
   rate = mw383d945e_4318_4ffd_af1d_de0cc134dc0f * mw17b20b77_5482_4e77_94bb_38244168aa38 * mwabb623e1_09fb_4fda_8c42_e2e75d9f3b6a / mwe89d0570_6d6e_49ee_9753_2fd8b6b9668b
   aCD137 convective transport from tumor to lymph node
132. Reaction_132: aCD137 [V_LN] => aCD137 [V_C]
   rate = mw383d945e_4318_4ffd_af1d_de0cc134dc0f * mw17b20b77_5482_4e77_94bb_38244168aa38 * mw2be8abda_bc17_470b_8059_ae183380ba77 / mw84e6c406_ecff_4267_ad08_f49b31aece04
   aCD137 convective transport from lymph node to central
133. Reaction_133: aCD137 [V_C] => (nothing)
   rate = mw0c0d82a0_c907_4d48_85a8_9be1f406ee12 * mw04469227_62a5_4f47_bd23_5bd76181080f
   Drug clearance from central compartment
134. Reaction_134: (nothing) => PDL1 [syn_CD8_C1]
   rate = mw51c354ce_cd9a_4247_9ced_1774cfb39811 * mw5ffe98ac_f502_4cb2_9396_4465d7af91f5 / (mw5ffe98ac_f502_4cb2_9396_4465d7af91f5 + mw55ddebba_d132_4962_b992_d4ef37de8787) * (1 - mwc6055407_26e1_46ba_bf45_28cc656ea6a8 / (mwa1822b80_4149_4f23_9892_c4cdbb2569e2 * (1 + (mw9e70b696_655b_4343_9d2f_d2a2f16f34e0 - 1) * mw5ffe98ac_f502_4cb2_9396_4465d7af91f5 / (mw5ffe98ac_f502_4cb2_9396_4465d7af91f5 + mw55ddebba_d132_4962_b992_d4ef37de8787)) / mwe6f9a807_204e_481f_9a63_10677bddec1d))
   Translocation of PDL1 between cell surface and cytoplasm; IFNg sets the induction CEILING (base -> base*r_PDL1_IFNg), not just the rate
135. Reaction_135: (nothing) => PDL2 [syn_CD8_C1]
   rate = mw51c354ce_cd9a_4247_9ced_1774cfb39811 * mwd088147c_0fe3_41a8_9ae8_bd1013974088 * mw5ffe98ac_f502_4cb2_9396_4465d7af91f5 / (mw5ffe98ac_f502_4cb2_9396_4465d7af91f5 + mw55ddebba_d132_4962_b992_d4ef37de8787) * (1 - mwada1ebe0_e5d3_469d_aa97_3bdf17534004 / (mwa1822b80_4149_4f23_9892_c4cdbb2569e2 * (1 + (mw9e70b696_655b_4343_9d2f_d2a2f16f34e0 - 1) * mw5ffe98ac_f502_4cb2_9396_4465d7af91f5 / (mw5ffe98ac_f502_4cb2_9396_4465d7af91f5 + mw55ddebba_d132_4962_b992_d4ef37de8787)) / mwe6f9a807_204e_481f_9a63_10677bddec1d * mwd088147c_0fe3_41a8_9ae8_bd1013974088))
   Translocation of PDL2 between cell surface and cytoplasm; IFNg sets the induction CEILING, not just the rate
136. Reaction_136: (nothing) => PDL1 [syn_CD8_C1]
   rate = mw0195053d_3eaf_43ff_af17_cb4b2187d4e0 * (mwa1822b80_4149_4f23_9892_c4cdbb2569e2 / mwe6f9a807_204e_481f_9a63_10677bddec1d - mwc6055407_26e1_46ba_bf45_28cc656ea6a8) * mwd7bf5b10_184a_443f_9e2e_2996aad7c614
   Translocation of PDL1 between cell surface and cytoplasm
137. Reaction_137: (nothing) => PDL2 [syn_CD8_C1]
   rate = mw0195053d_3eaf_43ff_af17_cb4b2187d4e0 * (mwa1822b80_4149_4f23_9892_c4cdbb2569e2 / mwe6f9a807_204e_481f_9a63_10677bddec1d * mwd088147c_0fe3_41a8_9ae8_bd1013974088 - mwada1ebe0_e5d3_469d_aa97_3bdf17534004) * mwd7bf5b10_184a_443f_9e2e_2996aad7c614
   Translocation of PDL2 between cell surface and cytoplasm
138. Reaction_138: PD1 [syn_CD8_C1] + PDL1 [syn_CD8_C1] <=> PD1_PDL1 [syn_CD8_C1]
   rate = (mw12b515d9_6982_4ba8_b00e_7541177922cc * mwe490a8c4_d0a4_4d43_91f2_130630b6c56c * mw5a4158d3_6a68_4c3f_9e91_5d1afc96bdec - mw346cc56c_80e4_4342_b590_e852d8af69bb * mwd333fe7d_096a_450f_af6e_1c1b7dc5ec5f) * mwd7bf5b10_184a_443f_9e2e_2996aad7c614
   binding and unbinding of PD1 PDL1 in synapse
139. Reaction_139: PD1 [syn_CD8_C1] + PDL2 [syn_CD8_C1] <=> PD1_PDL2 [syn_CD8_C1]
   rate = (mw59f9cdac_cf7e_47d4_adb8_aec1bbc69b05 * mwe490a8c4_d0a4_4d43_91f2_130630b6c56c * mw477dc9b0_06ba_4874_9f49_5b367109e342 - mwb40a0b60_c5b2_4801_b1e6_586b040a59f3 * mwb359c118_079d_423c_a0a2_99e62b61331f) * mwd7bf5b10_184a_443f_9e2e_2996aad7c614
   binding and unbinding of PD1 PDL2 in synapse
140. Reaction_140: PD1 [syn_CD8_C1] <=> PD1_aPD1 [syn_CD8_C1]
   rate = (2 * mw958df627_7679_4eb2_a945_89a6324d9df2 * mwe490a8c4_d0a4_4d43_91f2_130630b6c56c * mw28e6fda8_e764_4cff_bfd5_7c58835e6153 / mwf36ccd22_48a2_4de5_9c94_ede19943c114 - mw351eec77_4f55_44d9_95c0_3428f9c7df6e * mwd8c2a86a_e753_42a5_8172_f7af19e63839) * mwd7bf5b10_184a_443f_9e2e_2996aad7c614
   binding and unbinding of PD1 to aPD1 on CD8 surface in synapse
141. Reaction_141: PD1_aPD1 [syn_CD8_C1] + PD1 [syn_CD8_C1] <=> PD1_aPD1_PD1 [syn_CD8_C1]
   rate = (mwc2d1e222_f62b_4379_b611_e70eebbaa457 * mw958df627_7679_4eb2_a945_89a6324d9df2 * mwe490a8c4_d0a4_4d43_91f2_130630b6c56c * mwd8c2a86a_e753_42a5_8172_f7af19e63839 - 2 * mw351eec77_4f55_44d9_95c0_3428f9c7df6e * mwe679dd23_922d_4e32_8587_cb5db1189b01) * mwd7bf5b10_184a_443f_9e2e_2996aad7c614
   binding and unbinding of PD1 to PD1-aPD1 on CD8 surface in synapse
142. Reaction_142: PDL1 [syn_CD8_C1] <=> PDL1_aPDL1 [syn_CD8_C1]
   rate = (2 * mw4b956c6b_45c8_4ea1_924b_10a5352c6e68 * mw5a4158d3_6a68_4c3f_9e91_5d1afc96bdec * mw61f5605b_2662_4cef_9933_cda3f7e0e2ec / mwb614b1ff_9fa9_4653_9f06_0fe15cb0e20f - mw4fcb655b_5ae0_475e_be40_5d7149fd1b93 * mw5de18d6e_1bb7_424b_b37e_70e426449056) * mwd7bf5b10_184a_443f_9e2e_2996aad7c614
   binding and unbinding of PDL1 to aPDL1 on C1 surface in synapse
143. Reaction_143: PDL1_aPDL1 [syn_CD8_C1] + PDL1 [syn_CD8_C1] <=> PDL1_aPDL1_PDL1 [syn_CD8_C1]
   rate = (mwafe30413_9b69_43c5_8ec6_3d273462944b * mw4b956c6b_45c8_4ea1_924b_10a5352c6e68 * mw5a4158d3_6a68_4c3f_9e91_5d1afc96bdec * mw5de18d6e_1bb7_424b_b37e_70e426449056 - 2 * mw4fcb655b_5ae0_475e_be40_5d7149fd1b93 * mwc9a21839_5e8c_454e_ba93_f6d3ef459935) * mwd7bf5b10_184a_443f_9e2e_2996aad7c614
   binding and unbinding of PDL1 to PDL1-aPDL1 on C1 surface in synapse
144. Reaction_144: CD28 [syn_CD8_C1] + CD80 [syn_CD8_C1] <=> CD28_CD80 [syn_CD8_C1]
   rate = (2 * mw581dccc7_4799_4d31_8d15_ff45694b9eb8 * mw15d42206_bfd0_4d76_aa08_20fbc04d45ff * mwd9149e56_ff7d_4b41_9fc8_e8b1aaabc5ab - mwc3317a01_fe17_4b0d_b8b2_53bad7e6f3b5 * mw62febcae_d51d_441a_8688_659749f96410) * mwd7bf5b10_184a_443f_9e2e_2996aad7c614
   binding and unbinding of CD28 and CD80 in synapse
145. Reaction_145: CD28_CD80 [syn_CD8_C1] + CD28 [syn_CD8_C1] <=> CD28_CD80_CD28 [syn_CD8_C1]
   rate = (mw581dccc7_4799_4d31_8d15_ff45694b9eb8 * mw15d42206_bfd0_4d76_aa08_20fbc04d45ff * mw62febcae_d51d_441a_8688_659749f96410 - 2 * mwc3317a01_fe17_4b0d_b8b2_53bad7e6f3b5 * mw9753f251_345a_4741_8d17_b91aeb1fce31) * mwd7bf5b10_184a_443f_9e2e_2996aad7c614
   binding and unbinding of CD28-CD80 and CD28 in synapse
146. Reaction_146: CD28 [syn_CD8_C1] + CD86 [syn_CD8_C1] <=> CD28_CD86 [syn_CD8_C1]
   rate = (mw10e111c2_0684_42ca_81f2_f4b94d6643e9 * mw15d42206_bfd0_4d76_aa08_20fbc04d45ff * mw77ee8e26_1b52_4a56_b6b5_1fc8b787653f - mwbafe3226_e534_45d3_aa93_6d7def96db5f * mw5fccdd13_92b5_453c_851e_95f626b46743) * mwd7bf5b10_184a_443f_9e2e_2996aad7c614
   binding and unbinding of CD28 and CD86 in synapse
147. Reaction_147: CTLA4 [syn_CD8_C1] + CD80 [syn_CD8_C1] <=> CD80_CTLA4 [syn_CD8_C1]
   rate = (4 * mwbabf2829_e1ae_4753_b375_858dc8bb1a4a * mwf24a8696_c44d_4fd7_86fa_13df82a845b0 * mwd9149e56_ff7d_4b41_9fc8_e8b1aaabc5ab - mw78c7199b_44fd_4986_85e0_01eb1b75c616 * mwc23187ec_bfac_4a3b_aef0_e3eb22684cc3) * mwd7bf5b10_184a_443f_9e2e_2996aad7c614
   binding and unbinding of CTLA4 and CD80 in synapse
148. Reaction_148: CTLA4 [syn_CD8_C1] + CD80_CTLA4 [syn_CD8_C1] <=> CTLA4_CD80_CTLA4 [syn_CD8_C1]
   rate = (2 * mwbabf2829_e1ae_4753_b375_858dc8bb1a4a * mwf24a8696_c44d_4fd7_86fa_13df82a845b0 * mwc23187ec_bfac_4a3b_aef0_e3eb22684cc3 - 2 * mw78c7199b_44fd_4986_85e0_01eb1b75c616 * mw9a221172_b39f_4569_bbfb_89c8b1e30e31) * mwd7bf5b10_184a_443f_9e2e_2996aad7c614
   binding and unbinding of CTLA4 and CD80-CTLA4 in synapse
149. Reaction_149: CD80 [syn_CD8_C1] + CTLA4_CD80_CTLA4 [syn_CD8_C1] <=> CD80_CTLA4_CD80_CTLA4 [syn_CD8_C1]
   rate = (4 * mwbabf2829_e1ae_4753_b375_858dc8bb1a4a * mwd9149e56_ff7d_4b41_9fc8_e8b1aaabc5ab * mw9a221172_b39f_4569_bbfb_89c8b1e30e31 - mw78c7199b_44fd_4986_85e0_01eb1b75c616 * mwa8a4387b_1385_4a5b_b5d9_0cef84884454) * mwd7bf5b10_184a_443f_9e2e_2996aad7c614
   binding and unbinding of CD80 and CTLA4-CD80-CTLA4 in synapse
150. Reaction_150: CD80_CTLA4 [syn_CD8_C1] + CD80 [syn_CD8_C1] <=> CD80_CTLA4_CD80 [syn_CD8_C1]
   rate = (2 * mwbabf2829_e1ae_4753_b375_858dc8bb1a4a * mwc23187ec_bfac_4a3b_aef0_e3eb22684cc3 * mwd9149e56_ff7d_4b41_9fc8_e8b1aaabc5ab - 2 * mw78c7199b_44fd_4986_85e0_01eb1b75c616 * mw10aff3c8_8d1a_4cb8_817e_17b3b169d82f) * mwd7bf5b10_184a_443f_9e2e_2996aad7c614
   binding and unbinding of CD80-CTLA4 and CD80 in synapse
151. Reaction_151: CTLA4 [syn_CD8_C1] + CD80_CTLA4_CD80 [syn_CD8_C1] <=> CD80_CTLA4_CD80_CTLA4 [syn_CD8_C1]
   rate = (4 * mwbabf2829_e1ae_4753_b375_858dc8bb1a4a * mwf24a8696_c44d_4fd7_86fa_13df82a845b0 * mw10aff3c8_8d1a_4cb8_817e_17b3b169d82f - mw78c7199b_44fd_4986_85e0_01eb1b75c616 * mwa8a4387b_1385_4a5b_b5d9_0cef84884454) * mwd7bf5b10_184a_443f_9e2e_2996aad7c614
   binding and unbinding of CTLA4 and CD80-CTLA4-CD80 in synapse
152. Reaction_152: CTLA4 [syn_CD8_C1] + CD86 [syn_CD8_C1] <=> CD86_CTLA4 [syn_CD8_C1]
   rate = (2 * mw3e492333_3f23_40fa_b8af_1d5cc140b27d * mwf24a8696_c44d_4fd7_86fa_13df82a845b0 * mw77ee8e26_1b52_4a56_b6b5_1fc8b787653f - mw863f8cfd_2e35_4b06_a670_3889eeed69d2 * mw5ad1e63c_ac93_4d36_8cab_8f309ead6c5f) * mwd7bf5b10_184a_443f_9e2e_2996aad7c614
   binding and unbinding of CTLA4 and CD86 in synapse
153. Reaction_153: CD86_CTLA4 [syn_CD8_C1] + CD86 [syn_CD8_C1] <=> CD86_CTLA4_CD86 [syn_CD8_C1]
   rate = (mw3e492333_3f23_40fa_b8af_1d5cc140b27d * mw5ad1e63c_ac93_4d36_8cab_8f309ead6c5f * mw77ee8e26_1b52_4a56_b6b5_1fc8b787653f - 2 * mw863f8cfd_2e35_4b06_a670_3889eeed69d2 * mw17454889_8528_48d8_b363_23f2bc4c16ab) * mwd7bf5b10_184a_443f_9e2e_2996aad7c614
   binding and unbinding of CD86-CTLA4 and CD86 in synapse
154. Reaction_154: CTLA4 [syn_CD8_C1] <=> CTLA4_aCTLA4 [syn_CD8_C1]
   rate = (4 * mw221339c4_16d7_477a_848e_df1956901f46 * mwf24a8696_c44d_4fd7_86fa_13df82a845b0 * mw19f68b88_ab40_4641_89a1_d4a308adc860 / mw64e6b1c7_517e_4f28_afdc_809eaf687354 - mw0c50f24d_668e_4bfb_b6f1_0ecf299a3bea * mw63b92680_277e_4c74_ab1d_c45609c791d5) * mwd7bf5b10_184a_443f_9e2e_2996aad7c614
   binding and unbinding of CTLA4 to aCTLA4 on CD8 surface in synapse
155. Reaction_155: CTLA4_aCTLA4 [syn_CD8_C1] + CTLA4 [syn_CD8_C1] <=> CTLA4_aCTLA4_CTLA4 [syn_CD8_C1]
   rate = (2 * mw1277bca7_02e3_4366_9002_71ccf06432b2 * mw221339c4_16d7_477a_848e_df1956901f46 * mwf24a8696_c44d_4fd7_86fa_13df82a845b0 * mw63b92680_277e_4c74_ab1d_c45609c791d5 - 2 * mw0c50f24d_668e_4bfb_b6f1_0ecf299a3bea * mwee4786ac_54cb_49b1_b0d4_80f93245125c) * mwd7bf5b10_184a_443f_9e2e_2996aad7c614
   binding and unbinding of CTLA4 to aCTLA4 on CD8 surface in synapse
156. Reaction_156: CD80m [syn_CD8_C1] + CD80m [syn_CD8_C1] <=> CD80 [syn_CD8_C1]
   rate = (mw00c4a0ce_1e69_4a07_ada5_6d9b5408c400 * mw4f28e362_5f92_424c_9614_a0babcf87f18 * mw4f28e362_5f92_424c_9614_a0babcf87f18 - mwe7e35016_4ac7_4c9d_bea8_217cb43a967e * mwd9149e56_ff7d_4b41_9fc8_e8b1aaabc5ab) * mwd7bf5b10_184a_443f_9e2e_2996aad7c614
   self-association and dissociation of CD80 monomers in synapse
157. Reaction_157: CD80m [syn_CD8_C1] + PDL1 [syn_CD8_C1] <=> PDL1_CD80 [syn_CD8_C1]
   rate = (mwf45480a6_60e5_49e8_8017_04f71b40f38d * mw4f28e362_5f92_424c_9614_a0babcf87f18 * mw5a4158d3_6a68_4c3f_9e91_5d1afc96bdec - mw7a320f0d_84aa_4fb9_bd40_2003ec808f02 * mwaa1f0058_884f_414d_872e_f51bf7460881) * mwd7bf5b10_184a_443f_9e2e_2996aad7c614
   binding and unbinding of CD80 and PDL1 in synapse
158. Reaction_158: PDL1_CD80 [syn_CD8_C1] + CD28 [syn_CD8_C1] <=> PDL1_CD80_CD28 [syn_CD8_C1]
   rate = (mw581dccc7_4799_4d31_8d15_ff45694b9eb8 * mwaa1f0058_884f_414d_872e_f51bf7460881 * mw15d42206_bfd0_4d76_aa08_20fbc04d45ff - mwc3317a01_fe17_4b0d_b8b2_53bad7e6f3b5 * mwe31ccf0a_4507_486f_910f_8a024ab5d70b) * mwd7bf5b10_184a_443f_9e2e_2996aad7c614
   binding and unbinding of PDL1-CD80 and CD28 in synapse
159. Reaction_159: PDL1_CD80 [syn_CD8_C1] + CTLA4 [syn_CD8_C1] <=> PDL1_CD80_CTLA4 [syn_CD8_C1]
   rate = (2 * mwbabf2829_e1ae_4753_b375_858dc8bb1a4a * mwaa1f0058_884f_414d_872e_f51bf7460881 * mwf24a8696_c44d_4fd7_86fa_13df82a845b0 - mw78c7199b_44fd_4986_85e0_01eb1b75c616 * mw82c0bd58_c161_4f85_a9c8_889733357df0) * mwd7bf5b10_184a_443f_9e2e_2996aad7c614
   binding and unbinding of PDL1-CD80 and CTLA4 in synapse
160. Reaction_160: TPDL1 [syn_CD8_C1] <=> TPDL1_aPDL1 [syn_CD8_C1]
   rate = (2 * mw4b956c6b_45c8_4ea1_924b_10a5352c6e68 * mw1cc56edf_823c_4aa8_935e_6a515d626a9c * mw61f5605b_2662_4cef_9933_cda3f7e0e2ec / mwb614b1ff_9fa9_4653_9f06_0fe15cb0e20f - mw4fcb655b_5ae0_475e_be40_5d7149fd1b93 * mw7836b2ce_b68a_4644_8483_77087ad3c8da) * mwd7bf5b10_184a_443f_9e2e_2996aad7c614
   binding and unbinding of PDL1 to aPDL1 on C1 surface in synapse
161. Reaction_161: TPDL1_aPDL1 [syn_CD8_C1] + TPDL1 [syn_CD8_C1] <=> TPDL1_aPDL1_TPDL1 [syn_CD8_C1]
   rate = (mwafe30413_9b69_43c5_8ec6_3d273462944b * mw4b956c6b_45c8_4ea1_924b_10a5352c6e68 * mw1cc56edf_823c_4aa8_935e_6a515d626a9c * mw7836b2ce_b68a_4644_8483_77087ad3c8da - 2 * mw4fcb655b_5ae0_475e_be40_5d7149fd1b93 * mw56add541_ac15_48e6_85df_d5d147be9b71) * mwd7bf5b10_184a_443f_9e2e_2996aad7c614
   binding and unbinding of PDL1 to PDL1-aPDL1 on C1 surface in synapse
162. Reaction_162: (nothing) => PDL1 [syn_CD8_APC]
   rate = mw51c354ce_cd9a_4247_9ced_1774cfb39811 * mwa2d866f5_117a_4aaf_9469_de4a81d00fce / (mwa2d866f5_117a_4aaf_9469_de4a81d00fce + mw55ddebba_d132_4962_b992_d4ef37de8787) * (1 - mwac7362da_583f_49aa_9379_de7e872d4b94 / (mw2f5c1085_d98b_419f_a349_6b9c48d6b529 * (1 + (mw9e70b696_655b_4343_9d2f_d2a2f16f34e0 - 1) * mwa2d866f5_117a_4aaf_9469_de4a81d00fce / (mwa2d866f5_117a_4aaf_9469_de4a81d00fce + mw55ddebba_d132_4962_b992_d4ef37de8787)) / mwf78ceb5d_bac7_4b3c_989b_ed79d8090b73))
   Translocation of PDL1 between cell surface and cytoplasm; IFNg sets the induction CEILING (base -> base*r_PDL1_IFNg), not just the rate
163. Reaction_163: (nothing) => PDL2 [syn_CD8_APC]
   rate = mw51c354ce_cd9a_4247_9ced_1774cfb39811 * mw3e1005e3_9870_44d3_9096_4f7afd399538 * mwa2d866f5_117a_4aaf_9469_de4a81d00fce / (mwa2d866f5_117a_4aaf_9469_de4a81d00fce + mw55ddebba_d132_4962_b992_d4ef37de8787) * (1 - mw11a90a7f_7d0e_449c_8b2a_aa9bf313027e / (mw2f5c1085_d98b_419f_a349_6b9c48d6b529 * (1 + (mw9e70b696_655b_4343_9d2f_d2a2f16f34e0 - 1) * mwa2d866f5_117a_4aaf_9469_de4a81d00fce / (mwa2d866f5_117a_4aaf_9469_de4a81d00fce + mw55ddebba_d132_4962_b992_d4ef37de8787)) / mwf78ceb5d_bac7_4b3c_989b_ed79d8090b73 * mw3e1005e3_9870_44d3_9096_4f7afd399538))
   Translocation of PDL2 between cell surface and cytoplasm; IFNg sets the induction CEILING, not just the rate
164. Reaction_164: (nothing) => PDL1 [syn_CD8_APC]
   rate = mw0195053d_3eaf_43ff_af17_cb4b2187d4e0 * (mw2f5c1085_d98b_419f_a349_6b9c48d6b529 / mwf78ceb5d_bac7_4b3c_989b_ed79d8090b73 - mwac7362da_583f_49aa_9379_de7e872d4b94) * mwe9206054_4192_4501_97d5_0db313f1e6d9
   Translocation of PDL1 between cell surface and cytoplasm
165. Reaction_165: (nothing) => PDL2 [syn_CD8_APC]
   rate = mw0195053d_3eaf_43ff_af17_cb4b2187d4e0 * (mw2f5c1085_d98b_419f_a349_6b9c48d6b529 / mwf78ceb5d_bac7_4b3c_989b_ed79d8090b73 * mw3e1005e3_9870_44d3_9096_4f7afd399538 - mw11a90a7f_7d0e_449c_8b2a_aa9bf313027e) * mwe9206054_4192_4501_97d5_0db313f1e6d9
   Translocation of PDL2 between cell surface and cytoplasm
166. Reaction_166: PD1 [syn_CD8_APC] + PDL1 [syn_CD8_APC] <=> PD1_PDL1 [syn_CD8_APC]
   rate = (mw12b515d9_6982_4ba8_b00e_7541177922cc * mw4f1b76e5_9b88_4e68_b242_0c2cfa48c731 * mw32969ee0_0d34_4707_be0f_f6f8786d3543 - mw346cc56c_80e4_4342_b590_e852d8af69bb * mw321c7ba1_d5ae_45b7_ae76_d392a8bf136a) * mwe9206054_4192_4501_97d5_0db313f1e6d9
   binding and unbinding of PD1 PDL1 in synapse
167. Reaction_167: PD1 [syn_CD8_APC] + PDL2 [syn_CD8_APC] <=> PD1_PDL2 [syn_CD8_APC]
   rate = (mw59f9cdac_cf7e_47d4_adb8_aec1bbc69b05 * mw4f1b76e5_9b88_4e68_b242_0c2cfa48c731 * mw3e9a0131_c3ee_4afd_812f_525c65bb5fca - mwb40a0b60_c5b2_4801_b1e6_586b040a59f3 * mw22c28e5e_1cc8_42aa_8b07_ec6a47e2c389) * mwe9206054_4192_4501_97d5_0db313f1e6d9
   binding and unbinding of PD1 PDL2 in synapse
168. Reaction_168: PD1 [syn_CD8_APC] <=> PD1_aPD1 [syn_CD8_APC]
   rate = (2 * mw958df627_7679_4eb2_a945_89a6324d9df2 * mw4f1b76e5_9b88_4e68_b242_0c2cfa48c731 * mw75201014_3d81_456a_876f_6c5a9a595b5a / mw872a0523_94e3_4907_8398_036e12557a27 - mw351eec77_4f55_44d9_95c0_3428f9c7df6e * mwf1abeaab_8f13_4b8e_bb4c_eaee959c2c81) * mwe9206054_4192_4501_97d5_0db313f1e6d9
   binding and unbinding of PD1 to aPD1 on CD8 surface in synapse
169. Reaction_169: PD1_aPD1 [syn_CD8_APC] + PD1 [syn_CD8_APC] <=> PD1_aPD1_PD1 [syn_CD8_APC]
   rate = (mwc2d1e222_f62b_4379_b611_e70eebbaa457 * mw958df627_7679_4eb2_a945_89a6324d9df2 * mw4f1b76e5_9b88_4e68_b242_0c2cfa48c731 * mwf1abeaab_8f13_4b8e_bb4c_eaee959c2c81 - 2 * mw351eec77_4f55_44d9_95c0_3428f9c7df6e * mwe6e605a0_0fc3_42ab_bcc0_e2a959689848) * mwe9206054_4192_4501_97d5_0db313f1e6d9
   binding and unbinding of PD1 to PD1-aPD1 on CD8 surface in synapse
170. Reaction_170: PDL1 [syn_CD8_APC] <=> PDL1_aPDL1 [syn_CD8_APC]
   rate = (2 * mw4b956c6b_45c8_4ea1_924b_10a5352c6e68 * mw32969ee0_0d34_4707_be0f_f6f8786d3543 * mw196c1966_9382_483e_bae5_53bba40d55af / mwe608a6ed_dfdc_4999_b7df_64ba9ba47057 - mw4fcb655b_5ae0_475e_be40_5d7149fd1b93 * mw9219d6ea_ea3a_4e1f_852e_febb2c66bf0d) * mwe9206054_4192_4501_97d5_0db313f1e6d9
   binding and unbinding of PDL1 to aPDL1 on APC surface in synapse
171. Reaction_171: PDL1_aPDL1 [syn_CD8_APC] + PDL1 [syn_CD8_APC] <=> PDL1_aPDL1_PDL1 [syn_CD8_APC]
   rate = (mwafe30413_9b69_43c5_8ec6_3d273462944b * mw4b956c6b_45c8_4ea1_924b_10a5352c6e68 * mw32969ee0_0d34_4707_be0f_f6f8786d3543 * mw9219d6ea_ea3a_4e1f_852e_febb2c66bf0d - 2 * mw4fcb655b_5ae0_475e_be40_5d7149fd1b93 * mw4ebd9f0b_d482_4fec_acae_4dc72c582db4) * mwe9206054_4192_4501_97d5_0db313f1e6d9
   binding and unbinding of PDL1 to PDL1-aPDL1 on APC surface in synapse
172. Reaction_172: CD28 [syn_CD8_APC] + CD80 [syn_CD8_APC] <=> CD28_CD80 [syn_CD8_APC]
   rate = (2 * mw581dccc7_4799_4d31_8d15_ff45694b9eb8 * mw18bd1e0c_698e_4e64_98d8_a0f1c490ba56 * mwa9aa8c13_5c03_4861_8c1b_a2fe1718a8c3 - mwc3317a01_fe17_4b0d_b8b2_53bad7e6f3b5 * mw3c1a7208_e65a_46ab_ad15_2b274ea8b314) * mwe9206054_4192_4501_97d5_0db313f1e6d9
   binding and unbinding of CD28 and CD80 in synapse
173. Reaction_173: CD28_CD80 [syn_CD8_APC] + CD28 [syn_CD8_APC] <=> CD28_CD80_CD28 [syn_CD8_APC]
   rate = (mw581dccc7_4799_4d31_8d15_ff45694b9eb8 * mw18bd1e0c_698e_4e64_98d8_a0f1c490ba56 * mw3c1a7208_e65a_46ab_ad15_2b274ea8b314 - 2 * mwc3317a01_fe17_4b0d_b8b2_53bad7e6f3b5 * mwc3b58848_0d06_4b40_bde1_b3b61bef6bf2) * mwe9206054_4192_4501_97d5_0db313f1e6d9
   binding and unbinding of CD28-CD80 and CD28 in synapse
174. Reaction_174: CD28 [syn_CD8_APC] + CD86 [syn_CD8_APC] <=> CD28_CD86 [syn_CD8_APC]
   rate = (mw10e111c2_0684_42ca_81f2_f4b94d6643e9 * mw18bd1e0c_698e_4e64_98d8_a0f1c490ba56 * mw76d20406_ec35_42ed_a5b7_823409f86efc - mwbafe3226_e534_45d3_aa93_6d7def96db5f * mwba853a53_bff6_4fc9_800d_846848ff1b05) * mwe9206054_4192_4501_97d5_0db313f1e6d9
   binding and unbinding of CD28 and CD86 in synapse
175. Reaction_175: CTLA4 [syn_CD8_APC] + CD80 [syn_CD8_APC] <=> CD80_CTLA4 [syn_CD8_APC]
   rate = (4 * mwbabf2829_e1ae_4753_b375_858dc8bb1a4a * mw552ac5e7_d43f_468c_ad50_e7ab7f51fb4a * mwa9aa8c13_5c03_4861_8c1b_a2fe1718a8c3 - mw78c7199b_44fd_4986_85e0_01eb1b75c616 * mwf5dd5577_728d_4cdf_b052_0daf8c2e8cc8) * mwe9206054_4192_4501_97d5_0db313f1e6d9
   binding and unbinding of CTLA4 and CD80 in synapse
176. Reaction_176: CTLA4 [syn_CD8_APC] + CD80_CTLA4 [syn_CD8_APC] <=> CTLA4_CD80_CTLA4 [syn_CD8_APC]
   rate = (2 * mwbabf2829_e1ae_4753_b375_858dc8bb1a4a * mw552ac5e7_d43f_468c_ad50_e7ab7f51fb4a * mwf5dd5577_728d_4cdf_b052_0daf8c2e8cc8 - 2 * mw78c7199b_44fd_4986_85e0_01eb1b75c616 * mw63a4ae91_e33a_4fee_a802_e54f74327986) * mwe9206054_4192_4501_97d5_0db313f1e6d9
   binding and unbinding of CTLA4 and CD80-CTLA4 in synapse
177. Reaction_177: CD80 [syn_CD8_APC] + CTLA4_CD80_CTLA4 [syn_CD8_APC] <=> CD80_CTLA4_CD80_CTLA4 [syn_CD8_APC]
   rate = (4 * mwbabf2829_e1ae_4753_b375_858dc8bb1a4a * mwa9aa8c13_5c03_4861_8c1b_a2fe1718a8c3 * mw63a4ae91_e33a_4fee_a802_e54f74327986 - mw78c7199b_44fd_4986_85e0_01eb1b75c616 * mw94f8c3dd_ed79_4037_a24c_c422f654a611) * mwe9206054_4192_4501_97d5_0db313f1e6d9
   binding and unbinding of CD80 and CTLA4-CD80-CTLA4 in synapse
178. Reaction_178: CD80_CTLA4 [syn_CD8_APC] + CD80 [syn_CD8_APC] <=> CD80_CTLA4_CD80 [syn_CD8_APC]
   rate = (2 * mwbabf2829_e1ae_4753_b375_858dc8bb1a4a * mwf5dd5577_728d_4cdf_b052_0daf8c2e8cc8 * mwa9aa8c13_5c03_4861_8c1b_a2fe1718a8c3 - 2 * mw78c7199b_44fd_4986_85e0_01eb1b75c616 * mw6386c73c_36ed_47e5_b943_6ed74d897b18) * mwe9206054_4192_4501_97d5_0db313f1e6d9
   binding and unbinding of CD80-CTLA4 and CD80 in synapse
179. Reaction_179: CTLA4 [syn_CD8_APC] + CD80_CTLA4_CD80 [syn_CD8_APC] <=> CD80_CTLA4_CD80_CTLA4 [syn_CD8_APC]
   rate = (4 * mwbabf2829_e1ae_4753_b375_858dc8bb1a4a * mw552ac5e7_d43f_468c_ad50_e7ab7f51fb4a * mw6386c73c_36ed_47e5_b943_6ed74d897b18 - mw78c7199b_44fd_4986_85e0_01eb1b75c616 * mw94f8c3dd_ed79_4037_a24c_c422f654a611) * mwe9206054_4192_4501_97d5_0db313f1e6d9
   binding and unbinding of CTLA4 and CD80-CTLA4-CD80 in synapse
180. Reaction_180: CTLA4 [syn_CD8_APC] + CD86 [syn_CD8_APC] <=> CD86_CTLA4 [syn_CD8_APC]
   rate = (2 * mw3e492333_3f23_40fa_b8af_1d5cc140b27d * mw552ac5e7_d43f_468c_ad50_e7ab7f51fb4a * mw76d20406_ec35_42ed_a5b7_823409f86efc - mw863f8cfd_2e35_4b06_a670_3889eeed69d2 * mwfa41b516_6975_4a5b_93bc_e4b69d00040b) * mwe9206054_4192_4501_97d5_0db313f1e6d9
   binding and unbinding of CTLA4 and CD86 in synapse
181. Reaction_181: CD86_CTLA4 [syn_CD8_APC] + CD86 [syn_CD8_APC] <=> CD86_CTLA4_CD86 [syn_CD8_APC]
   rate = (mw3e492333_3f23_40fa_b8af_1d5cc140b27d * mwfa41b516_6975_4a5b_93bc_e4b69d00040b * mw76d20406_ec35_42ed_a5b7_823409f86efc - 2 * mw863f8cfd_2e35_4b06_a670_3889eeed69d2 * mw2939d005_3bc8_42cb_b7ed_e2029f4b7dd2) * mwe9206054_4192_4501_97d5_0db313f1e6d9
   binding and unbinding of CD86-CTLA4 and CD86 in synapse
182. Reaction_182: CTLA4 [syn_CD8_APC] <=> CTLA4_aCTLA4 [syn_CD8_APC]
   rate = (4 * mw221339c4_16d7_477a_848e_df1956901f46 * mw552ac5e7_d43f_468c_ad50_e7ab7f51fb4a * mw07eece53_285f_4180_9638_fde540346899 / mw9bbc6283_0402_4a15_8550_c8df16958e57 - mw0c50f24d_668e_4bfb_b6f1_0ecf299a3bea * mwa9ad915b_32e1_4351_a276_bdcb5933098a) * mwe9206054_4192_4501_97d5_0db313f1e6d9
   binding and unbinding of CTLA4 to aCTLA4 on CD8 surface in synapse
183. Reaction_183: CTLA4_aCTLA4 [syn_CD8_APC] + CTLA4 [syn_CD8_APC] <=> CTLA4_aCTLA4_CTLA4 [syn_CD8_APC]
   rate = (2 * mw1277bca7_02e3_4366_9002_71ccf06432b2 * mw221339c4_16d7_477a_848e_df1956901f46 * mw552ac5e7_d43f_468c_ad50_e7ab7f51fb4a * mwa9ad915b_32e1_4351_a276_bdcb5933098a - 2 * mw0c50f24d_668e_4bfb_b6f1_0ecf299a3bea * mwb1d87b06_09d7_4ad5_8155_7588a68bf74f) * mwe9206054_4192_4501_97d5_0db313f1e6d9
   binding and unbinding of CTLA4 to aCTLA4 on CD8 surface in synapse